Linustatin (cpd05248) in ModelSEED biochemistry

formula C16H27NO11, charge 0, mass 409.0; SMILES CC(C)(C#N)O[C@@H]1O[C@H](CO[C@@H]2O[C@H](CO)[C@@H](O)[C@H](O)[C@H]2O)[C@@H](O)[C@H](O)[C@H]1O; InChIKey FERSMFQBWVBKQK-CXTTVELOSA-N

Synonyms: [2-(6-O-beta-D-glucopyranosyl-beta-D-glucopyranosyloxy)-2-methylpropiononitrile)]; propane nitrile; propanenitrile

KEGG C08333; MetaCyc CPD-14594

Consumed in:
- H2O + Linustatin <=> beta-D-Glucose + Linamarin (rxn37736, EC 3.2.1.21)
- H2O + Linustatin <=> D-Glucose + Linamarin (rxn40791)
- H2O + Linustatin => Acetone cyanhydrin + Gentiobiose (rxn48480)